Pathway: SNARE interactions in vesicular transport
KEGG reference pathway map04130
Class: Genetic Information Processing > Folding, sorting and degradation

Interactions and regulation
- VAMP1/VAMP2/VAMP3 activates the complex of SNAP23 + STX1A/STX1B_2_3/STX4.
- VAMP4 activates the complex of SNAP23 + STX1A/STX1B_2_3/STX4.
- VAMP4 activates the complex of STX16 + STX6/TLG1/SYP6 + VTI1.
- YKT6 activates the complex of VTI1 + STX8/VAM7/SYP5 + STX7/VAM3.
- SFT1 activates the complex of YKT6 + GOSR1 + STX5.
- BET1 activates the complex of SEC22 + GOSR2 + STX5.
- SEC22 activates the complex of SEC20 + USE1 + STX18.

Orthologs on the map
- syntaxin 1A (STX1A, K04560): human STX1A
- syntaxin 1B/2/3 (STX1B_2_3, K08486): human STX1B, STX2, STX3; budding yeast SSO2, SSO1
- syntaxin 11 (STX11, K08487): human STX19, STX11
- syntaxin 7 (STX7, K08488): human STX7
- syntaxin 16 (STX16, K08489): human STX16; budding yeast TLG2
- syntaxin 5 (STX5, K08490): human STX5; budding yeast SED5
- syntaxin 17 (STX17, K08491): human STX17
- syntaxin 18 (STX18, K08492): human STX18; budding yeast UFE1
- vesicle transport through interaction with t-SNAREs 1 (VTI1, K08493): human VTI1B, VTI1A; budding yeast VTI1
- Golgi SNAP receptor complex member 1 (GOSR1, GOS1, K08495): human GOSR1; budding yeast GOS1
- Golgi SNAP receptor complex member 2 (GOSR2, BOS1, K08496): human GOSR2; budding yeast BOS1
- protein transport protein SEC20 (SEC20, K08497): human BNIP1; budding yeast SEC20
- syntaxin 6 (STX6, K08498): human STX6, STX10
- member of the syntaxin family of t-SNAREs (TLG1, K08499): budding yeast TLG1
- syntaxin of plants SYP6 (SYP6, K08500)
- syntaxin 8 (STX8, K08501): human STX8; budding yeast SYN8
- regulator of vacuolar morphogenesis (VAM7, K08502): budding yeast VAM7
- syntaxin of plants SYP5 (SYP5, K08503)
- blocked early in transport 1 (BET1, K08504): human BET1, BET1L; budding yeast BET1
- protein transport protein SFT1 (SFT1, K08505): budding yeast SFT1
- syntaxin of plants SYP7 (SYP7, K08506)
- unconventional SNARE in the endoplasmic reticulum protein 1 (USE1, K08507): human USE1; budding yeast USE1
- synaptosomal-associated protein 23 (SNAP23, K08508): human SNAP25, SNAP23
- synaptosomal-associated protein 29 (SNAP29, K08509): human SNAP47, SNAP29
- vesicle-associated membrane protein 1 (VAMP1, K08510): human VAMP1
- vesicle-associated membrane protein 8 (VAMP8, K08512): human VAMP8
- vesicle-associated membrane protein 4 (VAMP4, K08513): human VAMP4; budding yeast SNC1, SNC2
- vesicle-associated membrane protein 5 (VAMP5, K08514): human VAMP5
- vesicle-associated membrane protein 7 (VAMP7, K08515): human VAMP7
- synaptobrevin homolog YKT6 (YKT6, K08516): human YKT6; budding yeast YKT6
- vesicle transport protein SEC22 (SEC22, K08517): human SEC22B; budding yeast SEC22
- syntaxin 4 (STX4, K13502): human STX4
- vesicle-associated membrane protein 2 (VAMP2, K13504): human VAMP2
- vesicle-associated membrane protein 3 (VAMP3, K13505): human VAMP3
- syntaxin VAM3 (VAM3, K21155): budding yeast VAM3

References
- Yoshizawa AC et al. Extracting sequence motifs and the phylogenetic features of SNARE-dependent membrane traffic. Traffic 7:1104-18 (2006) doi:10.1111/j.1600-0854.2006.00451.x
- Scales SJ et al. SNAREs contribute to the specificity of membrane fusion. Neuron 26:457-64 (2000) doi:10.1016/S0896-6273(00)81177-0
- Teng FY et al. The syntaxins. Genome Biol 2:REVIEWS3012 (2001) doi:10.1186/gb-2001-2-11-reviews3012
- Sanderfoot AA et al. The Arabidopsis genome. An abundance of soluble N-ethylmaleimide-sensitive factor adaptor protein receptors. Plant Physiol 124:1558-69 (2000) doi:10.1104/pp.124.4.1558
- Uemura T et al. Systematic analysis of SNARE molecules in Arabidopsis: dissection of the post-Golgi network in plant cells. Cell Struct Funct 29:49-65 (2004) doi:10.1247/csf.29.49
- Jahn R and Sudhof TC. Membrane fusion and exocytosis. Annu Rev Biochem 68:863-911 (1999) doi:10.1146/annurev.biochem.68.1.863
- Pelham HR. SNAREs and the specificity of membrane fusion. Trends Cell Biol 11:99-101 (2001) doi:10.1016/S0962-8924(01)01929-8
- Armstrong J. Membrane traffic between genomes. Genome Biol 1:REVIEWS104 (2000) doi:10.1186/gb-2000-1-1-reviews104
- Bock JB et al. A genomic perspective on membrane compartment organization. Nature 409:839-41 (2001) doi:10.1038/35057024
- Chen YA and Scheller RH. SNARE-mediated membrane fusion. Nat Rev Mol Cell Biol 2:98-106 (2001) doi:10.1038/35052017
- Seron K et al. A yeast t-SNARE involved in endocytosis. Mol Biol Cell 9:2873-89 (1998) PMID:9763449
- Sanderfoot AA and Raikhel NV. The specificity of vesicle trafficking: coat proteins and SNAREs. Plant Cell 11:629-42 (1999) doi:10.1105/tpc.11.4.629
- Abeliovich H et al. Tlg2p, a yeast syntaxin homolog that resides on the Golgi and endocytic structures. J Biol Chem 273:11719-27 (1998) PMID:9565594
- Advani RJ et al. Seven novel mammalian SNARE proteins localize to distinct membrane compartments. J Biol Chem 273:10317-24 (1998) PMID:9553086
- Advani RJ et al. VAMP-7 mediates vesicular transport from endosomes to lysosomes. J Cell Biol 146:765-76 (1999) doi:10.1083/jcb.146.4.765
- Burri L et al. A SNARE required for retrograde transport to the endoplasmic reticulum. Proc Natl Acad Sci U S A 100:9873-7 (2003) doi:10.1073/pnas.1734000100
- Chao DS et al. SNARE membrane trafficking dynamics in vivo. J Cell Biol 144:869-81 (1999) doi:10.1083/jcb.144.5.869
- Coe JG et al. A role for Tlg1p in the transport of proteins within the Golgi apparatus of Saccharomyces cerevisiae. Mol Biol Cell 10:2407-23 (1999) doi:10.1091/mbc.10.7.2407
- Dilcher M et al. Genetic interactions with the yeast Q-SNARE VTI1 reveal novel functions for the R-SNARE YKT6. J Biol Chem 276:34537-44 (2001) doi:10.1074/jbc.M101551200
- Dilcher M et al. Use1p is a yeast SNARE protein required for retrograde traffic to the ER. EMBO J 22:3664-74 (2003) doi:10.1093/emboj/cdg339
- Fischer von Mollard G and Stevens TH. A human homolog can functionally replace the yeast vesicle-associated SNARE Vti1p in two vesicle transport pathways. J Biol Chem 273:2624-30 (1998) PMID:9446565
- Fischer von Mollard G and Stevens TH. The Saccharomyces cerevisiae v-SNARE Vti1p is required for multiple membrane transport pathways to the vacuole. Mol Biol Cell 10:1719-32 (1999) doi:10.1091/mbc.10.6.1719
- Galli T et al. A novel tetanus neurotoxin-insensitive vesicle-associated membrane protein in SNARE complexes of the apical plasma membrane of epithelial cells. Mol Biol Cell 9:1437-48 (1998) PMID:9614185
- Gerrard SR et al. The yeast endosomal t-SNARE, Pep12p, functions in the absence of its transmembrane domain. Traffic 1:45-55 (2000) doi:10.1034/j.1600-0854.2000.010108.x
- Gerst JE. SNAREs and SNARE regulators in membrane fusion and exocytosis. Cell Mol Life Sci 55:707-34 (1999) doi:10.1007/s000180050328
- Gurunathan S et al. Yeast exocytic v-SNAREs confer endocytosis. Mol Biol Cell 11:3629-43 (2000) doi:10.1091/mbc.11.10.3629
- Hatsuzawa K et al. Syntaxin 18, a SNAP receptor that functions in the endoplasmic reticulum, intermediate compartment, and cis-Golgi vesicle trafficking. J Biol Chem 275:13713-20 (2000) doi:10.1074/jbc.275.18.13713
- Hay JC et al. Mammalian vesicle trafficking proteins of the endoplasmic reticulum and Golgi apparatus. J Biol Chem 271:5671-9 (1996) PMID:8621431
- Hay JC et al. Localization, dynamics, and protein interactions reveal distinct roles for ER and Golgi SNAREs. J Cell Biol 141:1489-502 (1998) PMID:9647643
- Holthuis JC et al. Two syntaxin homologues in the TGN/endosomal system of yeast. EMBO J 17:113-26 (1998) PMID:9427746
- Holthuis JC et al. The syntaxin Tlg1p mediates trafficking of chitin synthase III to polarized growth sites in yeast. Mol Biol Cell 9:3383-97 (1998) PMID:9843576
- Jahn R et al. Membrane fusion. Cell 112:519-33 (2003) doi:10.1016/S0092-8674(03)00112-0
- Lafont F et al. Raft association of SNAP receptors acting in apical trafficking in Madin-Darby canine kidney cells. Proc Natl Acad Sci U S A 96:3734-8 (1999) doi:10.1073/pnas.96.7.3734
- Lewis MJ et al. A novel SNARE complex implicated in vesicle fusion with the endoplasmic reticulum. EMBO J 16:3017-24 (1997) PMID:9214619
- Low SH et al. The SNARE machinery is involved in apical plasma membrane trafficking in MDCK cells. J Cell Biol 141:1503-13 (1998) PMID:9647644
- Low SH et al. Targeting of SNAP-23 and SNAP-25 in polarized epithelial cells. J Biol Chem 273:3422-30 (1998) PMID:9452464
- Mostov K et al. Polarized epithelial membrane traffic: conservation and plasticity. Nat Cell Biol 5:287-93 (2003) doi:10.1038/ncb0403-287
- Mostov KE et al. Membrane traffic in polarized epithelial cells. Curr Opin Cell Biol 12:483-90 (2000) doi:10.1016/S0955-0674(00)00120-4
- Mullock BM et al. Syntaxin 7 is localized to late endosome compartments, associates with Vamp 8, and Is required for late endosome-lysosome fusion. Mol Biol Cell 11:3137-53 (2000) doi:10.1091/mbc.11.9.3137
- Prekeris R et al. Syntaxin 13 mediates cycling of plasma membrane proteins via tubulovesicular recycling endosomes. J Cell Biol 143:957-71 (1998) PMID:9817754
- Prekeris R et al. Differential roles of syntaxin 7 and syntaxin 8 in endosomal trafficking. Mol Biol Cell 10:3891-908 (1999) doi:10.1091/mbc.10.11.3891
- Sanderfoot AA et al. A putative vacuolar cargo receptor partially colocalizes with AtPEP12p on a prevacuolar compartment in Arabidopsis roots. Proc Natl Acad Sci U S A 95:9920-5 (1998) PMID:9707576
- Sanderfoot AA et al. Interactions between syntaxins identify at least five SNARE complexes within the Golgi/prevacuolar system of the Arabidopsis cell. Mol Biol Cell 12:3733-43 (2001) doi:10.1091/mbc.12.12.3733
- Sanderfoot AA et al. The t-SNARE AtVAM3p resides on the prevacuolar compartment in Arabidopsis root cells. Plant Physiol 121:929-38 (1999) doi:10.1104/pp.121.3.929
- Sanderfoot AA et al. Disruption of individual members of Arabidopsis syntaxin gene families indicates each has essential functions. Plant Cell 13:659-66 (2001) doi:10.1105/tpc.13.3.659
- Sato MH et al. The AtVAM3 encodes a syntaxin-related molecule implicated in the vacuolar assembly in Arabidopsis thaliana. J Biol Chem 272:24530-5 (1997) PMID:9305917
- Sato TK et al. Vam7p, a SNAP-25-like molecule, and Vam3p, a syntaxin homolog, function together in yeast vacuolar protein trafficking. Mol Cell Biol 18:5308-19 (1998) PMID:9710615
- Spang A and Schekman R. Reconstitution of retrograde transport from the Golgi to the ER in vitro. J Cell Biol 143:589-99 (1998) PMID:9813082
- Steegmaier M et al. Vesicle-associated membrane protein 4 is implicated in trans-Golgi network vesicle trafficking. Mol Biol Cell 10:1957-72 (1999) doi:10.1091/mbc.10.6.1957
- Steegmaier M et al. SNARE protein trafficking in polarized MDCK cells. Traffic 1:553-60 (2000) doi:10.1034/j.1600-0854.2000.010705.x
- Steegmaier M et al. Three novel proteins of the syntaxin/SNAP-25 family. J Biol Chem 273:34171-9 (1998) PMID:9852078
- Subramaniam VN et al. Preferential association of syntaxin 8 with the early endosome. J Cell Sci 113 ( Pt 6):997-1008 (2000)
- Tang BL et al. Syntaxin 12, a member of the syntaxin family localized to the endosome. J Biol Chem 273:6944-50 (1998) PMID:9507000
- Ungermann C and Wickner W. Vam7p, a vacuolar SNAP-25 homolog, is required for SNARE complex integrity and vacuole docking and fusion. EMBO J 17:3269-76 (1998) PMID:9628864
- Valdez AC et al. Syntaxin 11 is associated with SNAP-23 on late endosomes and the trans-Golgi network. J Cell Sci 112 ( Pt 6):845-54 (1999)
- von Mollard GF et al. The yeast v-SNARE Vti1p mediates two vesicle transport pathways through interactions with the t-SNAREs Sed5p and Pep12p. J Cell Biol 137:1511-24 (1997) PMID:9199167
- Wade N et al. Syntaxin 7 complexes with mouse Vps10p tail interactor 1b, syntaxin 6, vesicle-associated membrane protein (VAMP)8, and VAMP7 in b16 melanoma cells. J Biol Chem 276:19820-7 (2001) doi:10.1074/jbc.M010838200
- Wendler F and Tooze S. Syntaxin 6: the promiscuous behaviour of a SNARE protein. Traffic 2:606-11 (2001) doi:10.1034/j.1600-0854.2001.20903.x
- Wong SH et al. Endobrevin, a novel synaptobrevin/VAMP-like protein preferentially associated with the early endosome. Mol Biol Cell 9:1549-63 (1998) PMID:9614193
- Xu D et al. Subunit structure of a mammalian ER/Golgi SNARE complex. J Biol Chem 275:39631-9 (2000) doi:10.1074/jbc.M007684200
- Zhang T and Hong W. Ykt6 forms a SNARE complex with syntaxin 5, GS28, and Bet1 and participates in a late stage in endoplasmic reticulum-Golgi transport. J Biol Chem 276:27480-7 (2001) doi:10.1074/jbc.M102786200
- Zheng H et al. NPSN11 is a cell plate-associated SNARE protein that interacts with the syntaxin KNOLLE. Plant Physiol 129:530-9 (2002) doi:10.1104/pp.003970
- Zheng H et al. The plant vesicle-associated SNARE AtVTI1a likely mediates vesicle transport from the trans-Golgi network to the prevacuolar compartment. Mol Biol Cell 10:2251-64 (1999) doi:10.1091/mbc.10.7.2251
- PubMed ids linked to this entry: 10036234, 10085287, 10097106, 10213783, 10359592, 10359608, 10379359, 10397763, 10397773, 10459012, 10557242, 10564279, 10683148, 10788491, 10839363, 10872468, 10873817, 10982406, 11029060, 11035026, 11104523, 11115874, 11208059, 11208143, 11237004, 11251103, 11252968, 11278762, 11306253, 11323436, 11445562, 11555414, 11737951, 11739776, 12068098, 12600315, 12669082, 12853481, 12893879, 15342965, 16882042, 8621431, 9614185, 9614193, 9628864, 9647643, 9647644, 9707576, 9710615, 9763449, 9813082, 9817754, 9843576, 9852078, 9199167, 9214619, 9305917, 9427746, 9446565, 9452464, 9507000, 9553086, 9565594
